Pathway: gluconeogenesis
Organism: Rhodopseudomonas palustris (strain TIE-1)

Class: Carbohydrate biosynthesis

Member: Phosphoenolpyruvate carboxykinase (ATP), gene pckA (Rpal_0363), UniProt B3Q999, EC 4.1.1.49
  oxaloacetate + ATP = phosphoenolpyruvate + ADP + CO2 [RHEA:18617]
  Cofactors: Mn(2+)
  Location: Cytoplasm
  Function: Involved in the gluconeogenesis. Catalyzes the conversion of oxaloacetate (OAA) to phosphoenolpyruvate (PEP) through direct phosphoryl transfer between the nucleoside triphosphate and OAA.
  Evidence for the pathway: by sequence model
